SynGO synapse annotation of Syt12
GO-CAM causal activity model. Organism: Mus musculus.
Rationale: Figure 2D: Distribution of native Syt12 in subcellular fractions of adult rat brain separated by centrifugation. Similar to synaptotagmin-1 (Syt 1) and synaptobrevin/VAMP2 (Syb 2), Syt12 is enriched in synaptic vesicle fraction (crude SVs). Fig2 E and F: Syt12 expression was reduced by ~40% in the synapsin DKO brains, which exactly corresponds to the decrease observed for other synaptic vesicle proteins. The levels of synaptic proteins that are not localized on synaptic vesicles, such as the synaptotagmin isoforms 3, 6, and 7 or NMDA-receptors, were not decreased in synapsin double knockout mice. This further specifies that Syt12 is localised in the synaptic vesicle. Fig2 G: Immunoelectron microscopy demonstrates Syt12 immunoreactivity over the synaptic vesicle cluster in presynaptic terminals in hippocampal neurons. Figure 2 I and J: Immunohistochemical analysis demonstrates the colocalisation of Syt12 with presynaptic marker, synaptophysin and localises opposite to dendritic marker, MAP2. Note on Ab specificity: Figure 2C and H: The Syt12 labelling was specific because preincubation with the antigen greatly reduced synaptotagmin-12 immunoreactivity in brain sections as well as in the immunoelectron image. Syt12 has a transmembrane domain [19-39] and hence the term "integral component of synaptic vesicle" was chosen.. Experimental description: Whole rat brains, including the cerebellum and olfactory bulb, were homogenized for subcellular fractionation experiments. For colocalisation studies, synaptotagmin-12 lentivirus was prepared from full-length Syt12 cDNA (aa 1-421) and was subcloned into pFUGW shuttle vector. Adult mouse brains (hippocampus) was used for electron microscopy experiments.
Gene products: Syt12

Annotated activities:
1. activity of Syt12 [PMID 17190793]
   occurs in: synaptic vesicle membrane (part of hippocampal formation) [PMID 17190793]